Complex: Slam-SAP-FynT complex
Species: Mus musculus
Database: CORUM
Description: FynT was clearly associated with Tac-SLAM in cells that were coexpressing SAP. The analysis of the role of FynT in SLAM-SAP signaling showed that Fyn was absolutely required for antibody-mediated tyrosine phosphorylation of SLAM in thymocytes. SLAM tyrosine phosphorylation is not required for SAP binding, the association between SLAM and SAP was Fyn-independent.
Functions: signaling; immunoglobulin mediated immune response; cytokine activity
Purification: anti tag coimmunoprecipitation
Reference: PMID 11477403

Subunits (3):
- Sh2d1a (SH2 domain containing 1A): SH2 domain-containing protein 1A
- Slamf1 (signaling lymphocytic activation molecule family member 1): Signaling lymphocytic activation molecule
- Fyn (Fyn proto-oncogene, Src family tyrosine kinase): Tyrosine-protein kinase Fyn
